MetaCyc pathway: mannojirimycin biosynthesis

4 reactions in ModelSEED biochemistry, ordered through shared intermediates.

1. rxn45147 | D-fructosel-6-phosphate-L-glutamate transaminase | L-Glutamate + CPD-15709 <=> 2-Oxoglutarate + 2-amino-2-deoxy-mannitol-6-phosphate | dG'0 1.9 +/- 0.5 kcal/mol (eQuilibrator)
2. rxn43317 | unnamed reaction | H2O + 2-amino-2-deoxy-mannitol-6-phosphate => Phosphate + 2-amino-2-deoxy-D-mannitol | dG'0 -4.4 +/- 0.3 kcal/mol (eQuilibrator)
3. rxn47819 | unnamed reaction | NAD + 2-amino-2-deoxy-D-mannitol <=> NADH + 2 H+ + (2R,3R,4S,5S)1,3,4,5-tetrahydroxy-6-oxohexan-2-aminium
4. rxn46116 | unnamed reaction | (2R,3R,4S,5S)1,3,4,5-tetrahydroxy-6-oxohexan-2-aminium => mannojirimycin

Classes: Secondary Metabolite Biosynthesis